phytosulfokine
KEGG ortholog K27627
Symbol: PSK

## Pathways
Plant hormone signal transduction (map04075)

## Genes in model organisms
Arabidopsis thaliana (thale cress): PSK1, PSK2, PSK3, PSK4, PSK6, PSK5
Oryza sativa japonica (Japanese rice): 4332157, OsJ_22943, PSK2, 4350720, OsJ_35219

## Cross-references
GO: 0008083

## References
Matsubayashi Y et al. Disruption and overexpression of Arabidopsis phytosulfokine receptor gene affects cellular longevity and potential for growth. Plant Physiol 142:45-53 (2006) PMID:16829587
